UDP-N-acetyl-alpha-D-glucosamine:4-O-(D-ribitylphospho)n-di[(2R)-1-glycerophospho]-N-acetyl-beta-D-mannosaminyl-(1->4)-N-acetyl-alpha-D-glucosaminyl-diphospho-ditrans,octacis-undecaprenol beta-N-acetyl-D-glucosaminyltransferase (configuration-inverting)
KEGG reaction R12014

## Equation
n UDP-N-acetyl-alpha-D-glucosamine + 4-O-(D-Ribitylphospho)n-di[(2R)-1-glycerophospho]-N-acetyl-beta-D-mannosaminyl-(1->4)-N-acetyl-alpha-D-glucosaminyl-diphospho-ditrans,octacis-undecaprenol <=> n UDP + 4-O-(2-N-Acetyl-beta-D-glucosaminyl-D-ribitylphospho)n-di[(2R)-1-glycerophospho]-N-acetyl-beta-D-mannosaminyl-(1->4)-N-acetyl-alpha-D-glucosaminyl-diphospho-ditrans,octacis-undecaprenol

## Compounds
UDP (C00015, C9H14N2O12P2)
UDP-N-acetyl-alpha-D-glucosamine (C00043, C17H27N3O17P2)
4-O-(D-Ribitylphospho)n-di[(2R)-1-glycerophospho]-N-acetyl-beta-D-mannosaminyl-(1->4)-N-acetyl-alpha-D-glucosaminyl-diphospho-ditrans,octacis-undecaprenol (C21508, C77H132N2O27P4(C5H11O7P)n)
4-O-(2-N-Acetyl-beta-D-glucosaminyl-D-ribitylphospho)n-di[(2R)-1-glycerophospho]-N-acetyl-beta-D-mannosaminyl-(1->4)-N-acetyl-alpha-D-glucosaminyl-diphospho-ditrans,octacis-undecaprenol (C21849, C77H132N2O27P4(C13H24NO12P)n)

## Substrate-product pairs
UDP / UDP-N-acetyl-alpha-D-glucosamine (RC00005)

## Enzymes
poly(ribitol-phosphate) beta-N-acetylglucosaminyltransferase (EC 2.4.1.355)

## Orthologs
poly(ribitol-phosphate) beta-N-acetylglucosaminyltransferase (tarS, K22708)

## Comment
Same as: R12872

## Cross-references
RHEA: 55675
